Organism: Pseudescherichia vulneris (Escherichia vulneris)

Sub-pathway: geranylgeranyl diphosphate from farnesyl diphosphate and isopentenyl diphosphate
Step 1 of 1: Geranylgeranyl diphosphate synthase, gene crtE, UniProt P22873, EC 2.5.1.29
  isopentenyl diphosphate + (2E,6E)-farnesyl diphosphate = (2E,6E,10E)-geranylgeranyl diphosphate + diphosphate [RHEA:17653] PMID:1495965
  Cofactors: Mg(2+)

Pathway: geranylgeranyl diphosphate biosynthesis (isoprenoid biosynthesis) in Pseudescherichia vulneris (Escherichia vulneris).
